Pathway: glycolysis
Organism: Idiomarina loihiensis (strain ATCC BAA-735 / DSM 15497 / L2-TR)

Class: Carbohydrate degradation

Sub-pathway: D-glyceraldehyde 3-phosphate and glycerone phosphate from D-glucose
Step 2 of 4: Glucose-6-phosphate isomerase, gene pgi (IL0570), UniProt Q5QWW0, EC 5.3.1.9
  alpha-D-glucose 6-phosphate = beta-D-fructose 6-phosphate [RHEA:11816]
  Location: Cytoplasm
  Evidence for the pathway: by sequence model

Sub-pathway: D-glyceraldehyde 3-phosphate from glycerone phosphate
Step 1 of 1: Triosephosphate isomerase, gene tpiA (IL0972), UniProt Q5R0R3, EC 5.3.1.1
  D-glyceraldehyde 3-phosphate = dihydroxyacetone phosphate [RHEA:18585]
  Location: Cytoplasm
  Evidence for the pathway: by sequence model

Sub-pathway: pyruvate from D-glyceraldehyde 3-phosphate
Step 3 of 5: 2,3-bisphosphoglycerate-independent phosphoglycerate mutase, gene gpmI (IL0233), UniProt Q5QZA9, EC 5.4.2.12
  (2R)-2-phosphoglycerate = (2R)-3-phosphoglycerate [RHEA:15901]
  Cofactors: Mn(2+)
  Evidence for the pathway: by sequence model
Step 4 of 5: Enolase, gene eno (IL0772), UniProt Q5R143, EC 4.2.1.11
  (2R)-2-phosphoglycerate = phosphoenolpyruvate + H2O [RHEA:10164]
  Cofactors: Mg(2+)
  Location: Cytoplasm. Secreted. Cell surface
  Function: Catalyzes the reversible conversion of 2-phosphoglycerate (2-PG) into phosphoenolpyruvate (PEP). It is essential for the degradation of carbohydrates via glycolysis.
  Evidence for the pathway: by sequence model
